RAP1GAP: innate immunity interactions
Curated in InnateDB. Organism: Homo sapiens.

- EZH2 interacts with RAP1GAP (physical association). anti bait coimmunoprecipitation, epithelial cell, prostate gland, PMID 24457600; affinity chromatography technology, PMID 24457600